Synechocystis experimental

Functional roles, each with the reactions it catalyses.

Uroporphyrinogen-III methyltransferase (EC 2.1.1.107)
  S-Adenosyl-L-methionine + UroporphyrinogenIII <=> S-Adenosyl-homocysteine + H+ + Precorrin 1 (rxn05005)
  S-Adenosyl-L-methionine + Precorrin 1 <=> S-Adenosyl-homocysteine + Precorrin 2 (rxn05006)
Menaquinone biosynthesis related protein, putative DHNA-CoA thioesterase
  H2O + 1,4-Dihydroxy-2-naphthoyl-CoA => CoA + H+ + 1-4-Dihydroxy-2-naphthoate (rxn05023)
Lysophospholipase L2 (EC 3.1.1.5)
  H2O + 1-dodecanoyl-sn-glycerol 3-phosphate => H+ + Glycerol-3-phosphate + ddca (rxn08796)
  H2O + 1-tetradecanoyl-sn-glycerol 3-phosphate => H+ + Glycerol-3-phosphate + Myristic acid (rxn08797)
  H2O + 1-tetradec-7-enoyl-sn-glycerol 3-phosphate <=> 2 H+ + Glycerol-3-phosphate + tetradecenoate (rxn08798)
  H2O + 1-hexadecanoyl-sn-glycerol 3-phosphate <=> 2 H+ + Glycerol-3-phosphate + Palmitate (rxn08799)
  H2O + 1-hexadec-9-enoyl-sn-glycerol 3-phosphate <=> 2 H+ + Glycerol-3-phosphate + hexadecenoate (rxn08800)
  H2O + 1-octadecanoyl-sn-glycerol 3-phosphate => H+ + Glycerol-3-phosphate + ocdca (rxn08801)
  H2O + 1-octadec-11-enoyl-sn-glycerol 3-phosphate <=> 2 H+ + Glycerol-3-phosphate + octadecenoate (rxn08802)
  H2O + 1-Acyl-sn-glycero-3-phosphoethanolamine dodecanoyl <=> H+ + Glycerophosphoethanolamine + ddca (rxn08803)
  H2O + 1-Acyl-sn-glycero-3-phosphoethanolamine tetradecanoyl <=> H+ + Glycerophosphoethanolamine + Myristic acid (rxn08804)
  H2O + 1-Acyl-sn-glycero-3-phosphoethanolamine tetradec-7-enoyl <=> H+ + Glycerophosphoethanolamine + tetradecenoate (rxn08805)
  H2O + 1-Acyl-sn-glycero-3-phosphoethanolamine hexadecanoyl <=> H+ + Palmitate + Glycerophosphoethanolamine (rxn08806)
  H2O + 1-Acyl-sn-glycero-3-phosphoethanolamine hexadec-9-enoyl <=> H+ + Glycerophosphoethanolamine + hexadecenoate (rxn08807)
  H2O + H+ + L-2-Lysophosphatidylethanolamine <=> Glycerophosphoethanolamine + ocdca (rxn08808)
  H2O + L-2-Lysophosphatidylethanolamine <=> H+ + Glycerophosphoethanolamine + octadecenoate (rxn08809)
  H2O + 1-Acyl-sn-glycero-3-phosphoglycerol dodecanoyl <=> H+ + ddca + Glycerophosphoglycerol (rxn08810)
  H2O + 1-Acyl-sn-glycero-3-phosphoglycerol tetradecanoyl <=> H+ + Glycerophosphoglycerol + Myristic acid (rxn08811)
  H2O + 1-Acyl-sn-glycero-3-phosphoglycerol tetradec-7-enoyl <=> H+ + Glycerophosphoglycerol + tetradecenoate (rxn08812)
  H2O + 1-Acyl-sn-glycero-3-phosphoglycerol hexadecanoyl <=> H+ + Palmitate + Glycerophosphoglycerol (rxn08813)
  H2O + 1-Acyl-sn-glycero-3-phosphoglycerol hexadec-9-enoyl <=> H+ + Glycerophosphoglycerol + hexadecenoate (rxn08814)
  H2O + 1-Acyl-sn-glycero-3-phosphoglycerol octadecanoyl <=> H+ + ocdca + Glycerophosphoglycerol (rxn08815)
  H2O + 1-Acyl-sn-glycero-3-phosphoglycerol octadec-11-enoyl <=> H+ + Glycerophosphoglycerol + octadecenoate (rxn08816)
  H2O + 2-dodecanoyl-sn-glycerol 3-phosphate <=> 2 H+ + Glycerol-3-phosphate + ddca (rxn08817)
  H2O + 2-tetradecanoyl-sn-glycerol 3-phosphate <=> 2 H+ + Glycerol-3-phosphate + Myristic acid (rxn08818)
  H2O + 2-tetradec-7-enoyl-sn-glycerol 3-phosphate <=> 2 H+ + Glycerol-3-phosphate + tetradecenoate (rxn08819)
  H2O + 2-hexadecanoyl-sn-glycerol 3-phosphate <=> 2 H+ + Glycerol-3-phosphate + Palmitate (rxn08820)
  H2O + 2-hexadec-9-enoyl-sn-glycerol 3-phosphate <=> 2 H+ + Glycerol-3-phosphate + hexadecenoate (rxn08821)
  H2O + 2-octadecanoyl-sn-glycerol 3-phosphate <=> 2 H+ + Glycerol-3-phosphate + ocdca (rxn08822)
  H2O + 2-octadec-11-enoyl-sn-glycerol 3-phosphate <=> 2 H+ + Glycerol-3-phosphate + octadecenoate (rxn08823)
  H2O + 2-Acyl-sn-glycero-3-phosphoethanolamine dodecanoyl <=> H+ + Glycerophosphoethanolamine + ddca (rxn08838)
  H2O + 2-Acyl-sn-glycero-3-phosphoethanolamine tetradecanoyl <=> H+ + Glycerophosphoethanolamine + Myristic acid (rxn08839)
  H2O + 2-Acyl-sn-glycero-3-phosphoethanolamine tetradec-7-enoyl <=> H+ + Glycerophosphoethanolamine + tetradecenoate (rxn08840)
  H2O + 2-Acyl-sn-glycero-3-phosphoethanolamine (n-C16:0) <=> H+ + Palmitate + Glycerophosphoethanolamine (rxn08841)
  H2O + 2-Acyl-sn-glycero-3-phosphoethanolamine hexadec-9-enoyl <=> H+ + Glycerophosphoethanolamine + hexadecenoate (rxn08842)
  H2O + 2-Acyl-sn-glycero-3-phosphoethanolamine (n-C18:0) <=> H+ + Glycerophosphoethanolamine + ocdca (rxn08843)
  H2O + 2-Acyl-sn-glycero-3-phosphoethanolamine octadec-11-enoyl <=> H+ + Glycerophosphoethanolamine + octadecenoate (rxn08844)
  H2O + 2-Acyl-sn-glycero-3-phosphoglycerol dodecanoyl <=> H+ + ddca + Glycerophosphoglycerol (rxn08845)
  H2O + 2-Acyl-sn-glycero-3-phosphoglycerol tetradecanoyl <=> H+ + Glycerophosphoglycerol + Myristic acid (rxn08846)
  H2O + 2-Acyl-sn-glycero-3-phosphoglycerol tetradec-7-enoyl <=> H+ + Glycerophosphoglycerol + tetradecenoate (rxn08847)
  H2O + 2-Acyl-sn-glycero-3-phosphoglycerol hexadecanoyl <=> H+ + Palmitate + Glycerophosphoglycerol (rxn08848)
  H2O + 2-Acyl-sn-glycero-3-phosphoglycerol hexadec-9-enoyl <=> H+ + Glycerophosphoglycerol + hexadecenoate (rxn08849)
  H2O + 2-Acyl-sn-glycero-3-phosphoglycerol octadecanoyl <=> H+ + ocdca + Glycerophosphoglycerol (rxn08850)
  H2O + 2-Acyl-sn-glycero-3-phosphoglycerol octadec-11-enoyl <=> H+ + Glycerophosphoglycerol + octadecenoate (rxn08851)

Class: Experimental Subsystems